MNXR135835: Hexadecenoate transport via facilitated irreversible diffusion (extracellular to periplasm)

Reaction: hexadecenoate [side 1] = hexadecenoate [side 2]
Mass and charge balanced. Transport between compartments.
Compounds:
- hexadecenoate (MNXM900; seedM:cpd15237)

The same reaction in each source database:
- ModelSEED rxn08705 (Hexadecenoate transport via facilitated irreversible diffusion (extracellular to periplasm); HDCEAtexi; Hexadecenoate transport via facilitated irreversible diffusion; fatty acid transport; fatty acid transport (16:1(9Z)); hexadecenoate (n-C16:1) transport in via uniport): hexadecenoate [inside] = hexadecenoate [outside]
- ModelSEED rxn09675 (hexadecenoate (n-C16:1) transport in via uniport; HDCEAt; Hexadecenoate transport via facilitated irreversible diffusion; fatty acid transport; fatty acid transport (16:1(9Z))): hexadecenoate [outside] = hexadecenoate [inside]
- ModelSEED rxn09846 (fatty acid peroxisomal transport; FA161tp; Hexadecenoate transport via facilitated irreversible diffusion; fatty acid transport; fatty acid transport (16:1(9Z)); hexadecenoate (n-C16:1) transport in via uniport): hexadecenoate [inside] = hexadecenoate [outside]
- ModelSEED rxn34365 (fatty acid transport (16:1(9Z)); Hexadecenoate transport via facilitated irreversible diffusion; R_FA1619Zh; fatty acid transport; hexadecenoate (n-C16:1) transport in via uniport): hexadecenoate [outside] = hexadecenoate [inside]
